Text mining of the figure suggests these Homo sapiens genes: STAT1, SOCS2, SOCS1, STAT6, IRF4, STAT3, CD40, EGR1

Caption: Targeting of host gene expression by Toxoplasma gondii. Effectors secreted by T. gondii manipulate host gene expression. TgIST translocates to the nucleus after T. gondii invasion and inhibits STAT1 by phosphorylation. GRA10 and ROP16 phosphorylate STAT3 and STAT6, mainly leading to a decrease in IL-12 and Th1 response. Additionally, phosphorylation of STAT6 results in resistance to NO. ROP18 and TgESAs block the NF-κB signaling pathway and impair CD40- and TNF-regulated parasite control of the host. However, GRA15 of type II activates this signaling pathway, which may promote cyst formation of the avirulent strain to avoid host immunity. GRA6 activates the host transcription factor NFAT4, and then attracts inflammatory cells and facilitates T. gondii dissemination. ROP38 and GRA24 have a diverse role in the modulation of the MAPK pathway.
Paper: Strategies Developed by Toxoplasma gondii to Survive in the Host. Wanbo Zhu, et al. Front Microbiol. 2019;10:899. PMC6497798, Figure 3
Pathway figure: Targeting of host gene expression by Toxoplasma gondii
